MNXR180043: V0003

Reaction: biotin = C00120_biomass
Not balanced or not checked.
Compounds:
- biotin (MNXM304; chebi:57586), C10H15N2O3S, charge -1, SMILES O=C([O-])CCCC[C@@H]1SC[C@@H]2NC(=O)N[C@@H]21
- C00120_biomass (MNXM496852; seedM:cpd29935)

The same reaction in each source database:
- ModelSEED rxn31739 (V0003): BIOT = C00120_biomass
